Relations of Homo sapiens RPS6KC1 in HumanCyc, through Pathway Commons
Pathway Commons derived these pairs by rule from the database's reactions. Any PMIDs belong to those reactions, and may not test the pair.

RPS6KC1 catalyses a step that follows the step catalysed by OGA [PMID 11788610].